ATP6V0E1 (Homo sapiens): relations recorded in Recon X
Pathway Commons derived these pairs by rule from the database's reactions. Any PMIDs belong to those reactions, and may not test the pair.

ATP6V0E1 catalyses a step that follows the step catalysed by ABTB2 [PMID 1657986, 10224039, 12054464, 12628346]; AQP8 [PMID 10224039, 12628346, 15749715]; CA1 [PMID 120192, 234739, 1554744, 2169869, 3080418, 4994926 and 21 more]; CA12 [PMID 7574487, 10224039, 11101628, 11172051, 11676494, 12628346 and 1 more]; CA13 [PMID 120192, 234739, 1554744, 2169869, 3080418, 4994926 and 21 more]; CA2 [PMID 120192, 234739, 1554744, 2169869, 3080418, 4994926 and 21 more]; CA3 [PMID 120192, 234739, 1554744, 2169869, 3080418, 4994926 and 21 more]; CA4 [PMID 7574487, 10224039, 11101628, 11172051, 11676494, 12628346 and 1 more]; CA7 [PMID 120192, 234739, 1554744, 2169869, 3080418, 4994926 and 21 more]; CA9 [PMID 7574487, 10224039, 11101628, 11172051, 11676494, 12628346 and 1 more]; CAT [PMID 1657986, 10224039, 12054464, 12628346]; ITPA [PMID 10224039, 10727395, 12628346]; NME1 [PMID 9572882, 9916796, 9924799, 10224039, 10888887, 12628346 and 3 more]; NME1-NME2 [PMID 10224039, 12628346]; NME2 [PMID 9572882, 9916796, 9924799, 10224039, 10888887, 12628346 and 3 more]; NME3 [PMID 9572882, 9916796, 10224039, 10888887, 12628346, 18157129 and 2 more]; NME4 [PMID 9098850, 9572882, 9916796, 10224039, 10888887, 12628346 and 3 more]; NME5 [PMID 9572882, 9916796, 10224039, 10888887, 12628346, 18157129 and 2 more]; NME6 [PMID 9572882, 9916796, 10224039, 10888887, 12628346, 18157129 and 2 more]; NME7 [PMID 9572882, 9916796, 10224039, 10888887, 12628346, 18157129 and 2 more]; NUDT2 [PMID 7767787, 9479504, 10224039, 12628346]; PKLR [PMID 1896471, 2040271, 3126495, 10224039, 11960989, 12628346 and 5 more]; PKM [PMID 1896471, 2040271, 3126495, 10224039, 11960989, 12628346 and 5 more]; SGPL1 [PMID 1459, 8132483, 10224039, 12628346, 14598172, 18406340]; SLC25A19 [PMID 10224039, 11226231, 12628346].
ATP6V0E1 catalyses a step that follows the step catalysed by SLC25A4 [PMID 2648994, 5840415, 5857365, 9587671, 10224039, 11809823 and 4 more]; SLC5A1 [PMID 2490366, 8063771, 10224039, 11024018, 11034615, 12628346 and 1 more]; TMEM54 [PMID 10224039, 12628346].
ATP6V0E1 catalyses a step that precedes the step catalysed by AK1 [PMID 40615, 10224039, 11912132, 12628346, 17662945]; AK5 [PMID 9434148, 10224039, 12628346]; AK7 [PMID 10224039, 12628346]; GUK1 [PMID 177353, 211390, 6248551, 8663313, 10224039, 12628346 and 1 more]; MTAP [PMID 2543672, 3091600, 6785752, 10224039, 12628346, 16000004 and 2 more]; NME1 [PMID 9572882, 9916796, 9924799, 10224039, 10888887, 12628346 and 3 more]; NME1-NME2 [PMID 10224039, 12628346]; NME2 [PMID 9572882, 9916796, 9924799, 10224039, 10888887, 12628346 and 3 more]; NME3 [PMID 9572882, 9916796, 10224039, 10888887, 12628346, 18157129 and 2 more]; NME4 [PMID 9098850, 9572882, 9916796, 10224039, 10888887, 12628346 and 3 more]; NME5 [PMID 9572882, 9916796, 10224039, 10888887, 12628346, 18157129 and 2 more]; NME6 [PMID 9572882, 9916796, 10224039, 10888887, 12628346, 18157129 and 2 more]; NME7 [PMID 9572882, 9916796, 10224039, 10888887, 12628346, 18157129 and 2 more]; PKLR [PMID 1896471, 2040271, 3126495, 10224039, 11960989, 12628346 and 5 more]; PKM [PMID 1896471, 2040271, 3126495, 10224039, 11960989, 12628346 and 5 more]; PYGB [PMID 2667896, 3346228, 10224039, 10949035, 12628346, 17662945]; PYGL [PMID 2667896, 3346228, 10224039, 10949035, 12628346, 17662945]; PYGM [PMID 2667896, 3346228, 10224039, 10949035, 12628346, 17662945]; RRM1 [PMID 10224039, 12628346, 14729598]; RRM2 [PMID 10224039, 12628346, 14729598]; SGPL1 [PMID 1459, 8132483, 10224039, 12628346, 14598172, 18406340]; SLC25A4 [PMID 2648994, 5840415, 5857365, 9587671, 10224039, 11809823 and 4 more]; TMEM54 [PMID 10224039, 12628346].
ATP6V0E1 controls consumption of ATP(4-) [PMID 10224039, 12628346, 17662945]; water [PMID 10224039, 12628346, 17662945].
ATP6V0E1 controls production of ADP [PMID 10224039, 12628346]; hydrogenphosphate [PMID 10224039, 12628346, 17662945]; proton [PMID 10224039, 12628346].
ATP6V0E1 is in a complex with ATP6V0A1; ATP6V0A2; ATP6V0A4; ATP6V0B; ATP6V0C; ATP6V0D1; ATP6V0D2; ATP6V1A; ATP6V1B2; ATP6V1C2; ATP6V1D; ATP6V1E1; ATP6V1F; ATP6V1G1; ATP6V1H; TCIRG1.